MNXR153524: L-xylulose 1-phosphate glycolaldehyde-lyase (glycerone-phosphate-forming)

Reaction: 2 H(+) (MNXM1) + glycolaldehyde (MNXM734590) + dihydroxyacetone phosphate (MNXM77) = L-xylulose 1-phosphate (MNXM738644)
Mass and charge balanced.
Compounds:
- H(+) (MNXM1; mnx:PROTON), H, charge 1, SMILES [H+]
- glycolaldehyde (MNXM734590; chebi:17071), C2H4O2, charge 0, SMILES O=CCO
- dihydroxyacetone phosphate (MNXM77; chebi:57642), C3H5O6P, charge -2, SMILES O=C(CO)COP(=O)([O-])[O-]
- L-xylulose 1-phosphate (MNXM738644; chebi:28566), C5H11O8P, charge 0, SMILES O=C(COP(=O)(O)O)[C@H](O)[C@@H](O)CO
EC numbers: 4.1.2.19 (rhamnulose-1-phosphate aldolase)

The same reaction in each source database:
- ModelSEED rxn01308 (L-xylulose 1-phosphate glycolaldehyde-lyase (glycerone-phosphate-forming); L-Xylulose 1-phosphate lactaldehyde-lyase; R01785): L-Xylulose 1-phosphate = Glycerone-phosphate + Glycolaldehyde
